Organism: Neisseria meningitidis serogroup C (strain 053442)

Member: Lipoprotein signal peptidase, gene lspA (NMCC_0390), UniProt A9M1J8, EC 3.4.23.36
  Release of signal peptides from bacterial membrane prolipoproteins. Hydrolyzes -Xaa-Yaa-Zaa-|-(S,diacylglyceryl)Cys-, in which Xaa is hydrophobic (preferably Leu), and Yaa (Ala or Ser) and Zaa (Gly or Ala) have small, neutral side chains.
  Location: Cell inner membrane; Multi-pass membrane protein
  Evidence for the pathway: by sequence model

Pathway: lipoprotein biosynthesis (signal peptide cleavage) (protein modification) in Neisseria meningitidis serogroup C (strain 053442).
